Pathway: N(7)-methylguanine-tRNA biosynthesis
Organism: Staphylococcus aureus (strain JH1)

Class: tRNA modification

Member: tRNA (guanine-N(7)-)-methyltransferase, gene trmB (SaurJH1_1838), UniProt A6U2L4, EC 2.1.1.33
  guanosine(46) in tRNA + S-adenosyl-L-methionine = N(7)-methylguanosine(46) in tRNA + S-adenosyl-L-homocysteine [RHEA:42708]
  Function: Catalyzes the formation of N(7)-methylguanine at position 46 (m7G46) in tRNA.
  Evidence for the pathway: by sequence model
